7 reactions in ModelSEED biochemistry, ordered through shared intermediates.

1. rxn00832 | IMP 1,2-hydrolase (decyclizing) | H2O + IMP => FAICAR | EC 2.1.2.3, 3.5.4.10
2. rxn03137 | 10-Formyltetrahydrofolate:5'-phosphoribosyl-5-amino-4-imidazolecarboxamide formyltransferase | 10-Formyltetrahydrofolate + AICAR <=> Tetrahydrofolate + FAICAR | EC 2.1.2.3; dG'0 2.2 +/- 0.0 kcal/mol (openTECR)
3. rxn03147 | 1-(5-Phosphoribosyl)-5-amino-4-carboxyimidazole:L-aspartate ligase (ADP-forming) | ATP + L-Aspartate + 5'-Phosphoribosyl-4-carboxy-5-aminoimidazole => ADP + Phosphate + 2 H+ + SAICAR | EC 6.3.2.6
4. rxn03136 | 1-(5'-Phosphoribosyl)-5-amino-4-(N-succinocarboxamide)-imidazole AMP-lyase | SAICAR <=> Fumarate + AICAR | EC 4.3.2.2; dG'0 3.7 +/- 0.0 kcal/mol (openTECR)
5. rxn44635 | 5-aminoimidazole-4-carboxamide ribonucleotide transformylase | AICAR + FORMYL-THF-GLU-N <=> FAICAR + THF-GLU-N | EC 2.1.2.3
6. rxn05114 | 5-amino-1-(5-phospho-D-ribosyl)imidazole:carbon-dioxide ligase (ADP-forming) | ATP + H2CO3 + AIR <=> ADP + Phosphate + 2 H+ + 5-phosphoribosyl-5-carboxyaminoimidazole | EC 6.3.4.18
7. rxn05115 | 5-carboxyamino-1-(5-phospho-D-ribosyl)imidazole carboxymutase | 5'-Phosphoribosyl-4-carboxy-5-aminoimidazole => H+ + 5-phosphoribosyl-5-carboxyaminoimidazole | EC 5.4.99.18

The MetaCyc pathway above is inosine-5'-phosphate biosynthesis I.
Classes: Inosine-5'-phosphate Biosynthesis; Purine Riboucleotide De Novo Biosynthesis; Purine Nucleotide De Novo Biosynthesis; Purine Nucleotide Biosynthesis; Nucleoside and Nucleotide Biosynthesis
Contained in: superpathway of purine nucleotides de novo biosynthesis II; superpathway of histidine, purine, and pyrimidine biosynthesis